Curated chemical-gene interactions, Comparative Toxicogenomics Database
Organism: Mus musculus

The compound results in decreased susceptibility to protein:
- Vegfa (PMID 21769449)

Interactions in context:
- bisphenol A diglycidyl ether inhibits the reaction [the compound results in decreased susceptibility to VEGFA protein] (PMID 21769449)

Compound: 1-(methylimino-N-oxy)-6-(2-morpholinoethoxy)-3-phenyl-1H-indene-2-carboxylic acid ethyl ester (MeSH C513115)
